1-deoxy-D-xylulose 5-phosphate biosynthesis in Shewanella halifaxensis (strain HAW-EB4)

Class: Metabolic intermediate biosynthesis

Sub-pathway: 1-deoxy-D-xylulose 5-phosphate from D-glyceraldehyde 3-phosphate and pyruvate
Step 1 of 1: 1-deoxy-D-xylulose-5-phosphate synthase, gene dxs (Shal_3080), UniProt B0TQ36, EC 2.2.1.7
  D-glyceraldehyde 3-phosphate + pyruvate + H(+) = 1-deoxy-D-xylulose 5-phosphate + CO2 [RHEA:12605]
  Cofactors: Mg(2+), thiamine diphosphate
  Function: Catalyzes the acyloin condensation reaction between C atoms 2 and 3 of pyruvate and glyceraldehyde 3-phosphate to yield 1-deoxy-D-xylulose-5-phosphate (DXP).
  Evidence for the pathway: by sequence model
